Text mining of the figure suggests these Homo sapiens genes: ADCY1, ADCY9, ADCY7, ADCY8, ENO4, MCAT, PDHA1, ADCY4, ADCY10, GPR3, ACACB, NDUFAB1, ADCY2, ADCY5, ADCY6, ENO2, ENO3, PRKG1, PHKA2, PDHB, ADCY3, ENO1

Caption: Metabolic map of the pathways responsible for surfactin biosynthesis. The metabolic network was constructed based on KEGG pathway analysis. Five modules were partitioned according to their functions. 1, 2, 3, 4, and 5, respectively, represent different metabolic modules: 1, glycolysis metabolism module; 2, branched‐chain amino acid metabolism module; 3, tricarboxylic acid cycle module; 4, branched‐chain fatty acid biosynthesis module; and 5, modular enzymatic synthesis of surfactin module. Transcriptional levels of the relevant genes in BS‐37 are show next to the pathway as a heat map, based on the ranking of expression intensity (RPKM) in the whole genome. The color of each square represents the strength of gene transcription. The transcription level (RPKM) of glpD is defined as 100%, corresponding to pure red. The expression intensity of other genes was calculated as the ratio of their respective transcription levels (RPKM) to that of glpD. The culture condition is MMG medium without d/l‐leu. The expression is the ratio of the gene to glpD. In the paper, these have been defined
Paper: Genome and transcriptome analysis of Bacillus velezensis BS‐37, an efficient surfactin producer from glycerol, in response to d‐/l‐leucine. Dayuan Zhou, et al. Microbiologyopen. 2019 Aug;8(8):e00794. PMC6692528, F6
Pathway figure: Metabolic map of the pathways responsible for surfactin biosynthesis
